Cyclooxygenase pathway showing the formation of PGE2 and other metabolites
Overview on the Discovery and Development of Anti-Inflammatory Drugs: Should the Focus Be on Synthesis or Degradation of PGE2?. Gopa Mahesh, et al. J Inflamm Res. 2021;14:253-263. PMC7868279, Figure 1

Cyclooxygenase pathway showing the formation of PGE2 and other metabolites. Inhibition of both COX-1 and COX-2 non-selectively by NSAIDs (green triangles) and selective inhibition of COX-2 by COXIBs (red triangles) is also shown. The potential targets in the COX pathway at various levels – Synthesis (1), Catabolism (2) and Signaling (3) are also indicated.
